FNDC7 (Homo sapiens): relations recorded in Comparative Toxicogenomics Database

FNDC7 is affected by (-)-epigallocatechin 3-gallate [PMID 22079256]; 4,4'-sulfonyldiphenol [PMID 31601247]; S-(1,2-dichlorovinyl)-L-cysteine [PMID 35811015]; aristolochic acid A [PMID 33212167]; benzo[a]pyrene [PMID 27901495]; lead(0) [PMID 19921347]; methylisothiazolinone [PMID 31629900]; permethrin [PMID 37047231]; potassium chromate [PMID 22079256].